Curated chemical-gene interactions, Comparative Toxicogenomics Database
Organism: organism not stated

The compound binds to protein:
- AHR (PMID 11752201)

Interactions in context:
- CYP1A1 protein results in increased metabolism of the compound (PMID 11752201)

Compound: NSC 674495 (MeSH C122062)
